Organism: Homo sapiens
Source: GPCRdb, functional category of intercellular communication
Parent category: receptor

Members (57):
- OR51A2, OR51A4, OR51A7, OR51B2, OR51B4, OR51B5, OR51B6, OR51D1, OR51E1, OR51E2, OR51F1, OR51F2, OR51G1, OR51G2, OR51H1, OR51I1, OR51I2, OR51J1, OR51L1, OR51M1, OR51Q1, OR51S1, OR51T1, OR51V1, OR52A1, OR52A5, OR52B2, OR52B4, OR52B6, OR52D1, OR52E1, OR52E2, OR52E4, OR52E5, OR52E6, OR52E8, OR52H1, OR52I1, OR52I2, OR52J3, OR52K1, OR52K2, OR52L1, OR52M1, OR52N1, OR52N2, OR52N4, OR52N5, OR52P1, OR52R1
- OR52W1, OR56A1, OR56A3, OR56A4, OR56A5, OR56B1, OR56B4

Category: class o1 fish like odorant